dTTP + dGMP = dGDP + dTDP
Rhea reaction RHEA:62152

Left side:
- dTTP [dTTP(4−)]: CHEBI:37568; formula C10H13N2O14P3, charge -4; SMILES Cc1cn([C@H]2C[C@H](O)[C@@H](COP(=O)([O-])OP(=O)([O-])OP(=O)([O-])[O-])O2)c(=O)[nH]c1=O
- dGMP [2'-deoxyguanosine 5'-monophosphate(2−)]: CHEBI:57673; formula C10H12N5O7P, charge -2; SMILES Nc1nc2c(ncn2[C@H]2C[C@H](O)[C@@H](COP(=O)([O-])[O-])O2)c(=O)[nH]1
Right side:
- dGDP [dGDP(3−)]: CHEBI:58595; formula C10H12N5O10P2, charge -3; SMILES Nc1nc2c(ncn2[C@H]2C[C@H](O)[C@@H](COP(=O)([O-])OP(=O)([O-])[O-])O2)c(=O)[nH]1
- dTDP [dTDP(3−)]: CHEBI:58369; formula C10H13N2O11P2, charge -3; SMILES Cc1cn([C@H]2C[C@H](O)[C@@H](COP(=O)([O-])OP(=O)([O-])[O-])O2)c(=O)[nH]c1=O
Reaction SMILES (left to right): CC1=CN([C@H]2C[C@H](O)[C@@H](COP(=O)([O-])OP(=O)([O-])OP(=O)([O-])[O-])O2)C(=O)NC1=O.NC1=NC2=C(N=CN2[C@H]2C[C@H](O)[C@@H](COP(=O)([O-])[O-])O2)C(=O)N1>>N/C1=N/C2=C(N=CN2[C@H]2C[C@H](O)[C@@H](COP(=O)([O-])OP(=O)([O-])[O-])O2)C(=O)N1.CC1=CN([C@H]2C[C@H](O)[C@@H](COP(=O)([O-])OP(=O)([O-])[O-])O2)C(=O)NC1=O
Status: approved, chemically balanced.
Gene Ontology function: GO:0106368 deoxynucleoside phosphate kinase activity, dTTP as phosphate donor
Specific form of: a 2'-deoxyribonucleoside 5'-phosphate + dTTP = a 2'-deoxyribonucleoside 5'-diphosphate + dTDP (RHEA:62132)

Enzymes curated in Swiss-Prot (1 proteins, 1 organisms):
- Escherichia phage T7 (Bacteriophage T7): 1.7, Nucleotide kinase gp1.7 (P03781; physiological direction left-to-right; experimental; PMID:20497505)

Literature: PMID:20497505
